Organism: Yersinia pseudotuberculosis serotype IB (strain PB1/+)

Sub-pathway: succinate from succinyl-CoA (ligase route)
Step 1 of 1: Succinate--CoA ligase [ADP-forming] subunit beta, gene sucC (YPTS_1226), UniProt B2K8F1, EC 6.2.1.5
  succinyl-CoA + ADP + phosphate => succinate + ATP + CoA [RHEA:17661]
  succinyl-CoA + GDP + phosphate => GTP + succinate + CoA [RHEA:22120]
  Cofactors: Mg(2+)
  Function: Succinyl-CoA synthetase functions in the citric acid cycle (TCA), coupling the hydrolysis of succinyl-CoA to the synthesis of either ATP or GTP and thus represents the only step of substrate-level phosphorylation in the TCA. The beta subunit provides nucleotide specificity of the enzyme and binds the substrate succinate, while the binding sites for coenzyme A and phosphate are found in the alpha subunit.
  Evidence for the pathway: by sequence model

Pathway: tricarboxylic acid cycle (carbohydrate metabolism) in Yersinia pseudotuberculosis serotype IB (strain PB1/+).
